MYO6 (myosin VI)
Signalling relations curated in SPIKE. Organism: Homo sapiens.

- Member of: Myo (family)
- Interacts with: APC (Y2H) [PMID 20936779]; MAP3K3 (Y2H) [PMID 14743216, 17145710]; IKBKE (Y2H) [PMID 14743216, 17145710]; CALM2 (IP) [PMID 15037754, 16169070]; IKBKG (Y2H) [PMID 14743216, 17145710]; GRB2 (Y2H) [PMID 17145710]; RIPK3 (Y2H) [PMID 14743216, 17145710]; FUS (IP) [PMID 19558455]; RNF11 (Y2H) [PMID 15231748]; CDC42 (Y2H) [PMID 20936779]; CALM1 (Y2H) [PMID 15037754, 17145710]; GIPC1 [PMID 17145710, 17187061, 17353931]; TNFRSF1B (Y2H) [PMID 14743216, 17145710]; TNFRSF1A (Y2H) [PMID 14743216, 17145710]; DAB2 (IP) [PMID 11906161, 11967127, 16713569]